Zampilimab Drug Metabolism (SMP0130189)

Organism: Homo sapiens
Category: Metabolite Pathway / Metabolic

Compounds and other labels in the diagram:
Amino acids; Protein